BRD7: pathway-derived functional interactions
Reactome functional interaction network. Organism: Homo sapiens.

- BRD7 is functionally linked, without direction, to [same complex, shared input] ACTB, ACTL6A, ARID2, BCL7A, BCL7B, BCL7C, EP300, PBRM1, PHF10, SMARCA2, SMARCA4, SMARCB1, SMARCC1, SMARCC2, SMARCD1, SMARCD2, SMARCD3, SMARCE1, TP53.